ragulator complex protein LAMTOR4
KEGG ortholog K20399
Symbol: LAMTOR4

[Pathways]
Lysosome (map04142)
mTOR signaling pathway (map04150)

[Genes in model organisms]
Homo sapiens (human): LAMTOR4
Mus musculus (house mouse): Lamtor4
Drosophila melanogaster (fruit fly): Lamtor4
Rattus norvegicus (rat): Lamtor4
Danio rerio (zebrafish): lamtor4

[Cross-references]
GO: 0005085

[References]
Bar-Peled L et al. Ragulator is a GEF for the rag GTPases that signal amino acid levels to mTORC1. Cell 150:1196-208 (2012) doi:10.1016/j.cell.2012.07.032
